polymyxin resistance (PW002052)

Organism: Escherichia coli K-12 MG1655
Source: ECMDB

Proteins:
Bifunctional polymyxin resistance protein ArnA (arnA, b2255, P77398); UDP-4-amino-4-deoxy-L-arabinose--oxoglutarate aminotransferase (arnB, b2253, P77690); Undecaprenyl phosphate-alpha-4-amino-4-deoxy-L-arabinose arabinosyl transferase (arnT, b2257, P76473); Undecaprenyl-phosphate 4-deoxy-4-formamido-L-arabinose transferase (arnC, b2254, P77757)

Metabolites:
(KDO)2-lipid A; 4-Amino-4-deoxy-alpha-L-arabinopyranosyl di-trans,octa-cis-undecaprenyl phosphate; 4-deoxy-4-formamido-α-L-arabinopyranosyl ditrans,octacis-undecaprenyl phosphate; Carbon dioxide; Formic acid; Hydrogen ion; L-Ara4N-modified KDO2-Lipid A; L-Glutamate; N10-Formyl-THF; NAD; NADH; Oxoglutaric acid; Tetrahydrofolic acid; UDP-4-Deoxy-4-formamido-beta-L-arabinose; UDP-Glucuronic acid; UDP-β-L-threo-pentapyranos-4-ulose; Uridine 5''-diphospho-{beta}-4-deoxy-4-amino-L-arabinose; Uridine 5'-diphosphate; Water